SynGO synapse annotation of Atp6v0c
GO-CAM causal activity model. Organism: Rattus norvegicus.
Rationale: This annotation is part of a systematic annotation of all synaptic vesicle V-ATPases. Rationale: The luminal V-ATPase is known to be present in the membrane of synaptic vesicles where it drives the import of neurotransmitter molecules via a range of antiporter protein complexes (PMID:28383767). The mammalian V-ATPases consists of a peripheral V1 domain and an integral V0 domain (PMID: 16524922). Two-step differential centrifugation and a high-affinity effector protein SidK was used to purify mammalian V-ATPase subunit homologs from synaptic vesicles of rat brain. SDS-PAGE was used to isolate V-ATPase subunits (Fig1B and S1A) and was subjected to mass spectrometry for subunit identification (Fig1C and S1B). Cryogenic Electron Microscopy was used to yield 3D atomic maps of the V-ATPase V1 (Fig 1D, 2A, S5 and S7) and V0 subunits (Fig3A) and demonstrates that ATP6V0C is part of the V0 domain of mammalian V-ATPase. - Based on the known transmembrane topology of the protein, the "integral component of ... membrane" term was chosen.. Experimental description: Membranes enriched for synaptic vesicles were collected from adult Norwegian rat brains. SidK1-278-3xFLAG solution applied to agarose beads and centrifuged. The flow through was then subjected to SDS-PAGE, mass spectropmetry and cryoEM.
Gene products: Atp6v0c

Annotated activities:
1. activity of Atp6v0c [cell fractionation, electron microscopy, mass spectrometry, qualitative western immunoblotting: PMID 32165585]
   occurs in: synaptic vesicle membrane [PMID 32165585]